A drug

Properties:
- Formula: C26H27ClO3
- Exact mass: 422.1649
- Mol weight: 422.94

Efficacy:
- Osteoporosis agent, Estrogen receptor agonist/antagonist

Targets:
- NR3A (ESR)

Pathways of the targets:
- Endocrine and other factor-regulated calcium reabsorption (hsa04961)

Class:
- Hormonal agent
- DG01619  Estrogen receptor antagonist/modulator
- DG01621  Selective estrogen receptor modulator

The drug described above: Fispemifene (USAN/INN)
KEGG drug D10008

Classification:
- Drug groups > Hormonal agent > DG01619  Estrogen receptor antagonist/modulator > DG01621  Selective estrogen receptor modulator
- Target-based classification of drugs > Nuclear receptors > Estrogen like receptors > Estrogen receptor > NR3A (ESR)

Comment:
- Selective estrogen receptor modulators (SERMs)
- Male hypogonadism, male urinary tract symptoms

Cross-references:
- CAS: 341524-89-8
- PubChem: 135626729
- LigandBox: D10008
